Pathway: selenocysteinyl-tRNA(Sec) biosynthesis
Organism: Vibrio vulnificus (strain YJ016)

Class: Aminoacyl-tRNA biosynthesis

Sub-pathway: L-seryl-tRNA(Sec) from L-serine and tRNA(Sec)
Step 1 of 1: Serine--tRNA ligase, gene serS (VV1325), UniProt Q7MLV2, EC 6.1.1.11
  tRNA(Ser) + L-serine + ATP = L-seryl-tRNA(Ser) + AMP + diphosphate + H(+) [RHEA:12292]
  tRNA(Sec) + L-serine + ATP = L-seryl-tRNA(Sec) + AMP + diphosphate + H(+) [RHEA:42580]
  Location: Cytoplasm
  Evidence for the pathway: by sequence model
